MNXR170790: reaction in the MetaNetX namespace

Reaction: oxidized [electron-transfer flavoprotein] + 2 cob(I)alamin-[corrinoid adenosyltransferase] = reduced [electron-transfer flavoprotein] + 2 cob(II)alamin-[corrinoid adenosyltransferase]
Not balanced or not checked.
Compounds:
- oxidized [electron-transfer flavoprotein] (MNXM1090203; rheaG:10685)
- cob(I)alamin-[corrinoid adenosyltransferase] (MNXM1090956; rheaG:14744)
- reduced [electron-transfer flavoprotein] (MNXM1090204; rheaG:10686)
- cob(II)alamin-[corrinoid adenosyltransferase] (MNXM1090954; rheaG:14742)

The same reaction in each source database:
- Rhea 56792: 2 cob(II)alamin-[corrinoid adenosyltransferase] + reduced [electron-transfer flavoprotein] = 2 cob(I)alamin-[corrinoid adenosyltransferase] + oxidized [electron-transfer flavoprotein] + 3 H(+)
